MNXR156620: EX M02155

Reaction: hyodeoxycholate [side 1] = hyodeoxycholate [side 2]
Mass and charge balanced. Transport between compartments.
Compounds:
- hyodeoxycholate (MNXM1108052; chebi:58875), C24H39O4, charge -1, SMILES C[C@H](CCC(=O)[O-])[C@H]1CC[C@H]2[C@@H]3C[C@H](O)[C@@H]4C[C@H](O)CC[C@]4(C)[C@H]3CC[C@]12C

The same reaction in each source database:
- BiGG EX_M02155_e (EX M02155): Hyodesoxycholic Acid [model boundary] = Hyodesoxycholic Acid [extracellular]
- BiGG HMR_9188 (HMR 9188): Hyodesoxycholic Acid [extracellular] = Hyodesoxycholic Acid [cytosol]
- BiGG M02155tr (Bile salt transport (hyodeoxycholic acid)): Hyodesoxycholic Acid [endoplasmic reticulum] = Hyodesoxycholic Acid [cytosol]
- VMH HMR_9188: Hyodesoxycholic Acid [cytosol] => Hyodesoxycholic Acid [extracellular]
- VMH M02155tr: Hyodesoxycholic Acid [cytosol] => Hyodesoxycholic Acid [endoplasmic reticulum]
